# Cadm3
Organism: Mus musculus
Protein name: Cell adhesion molecule 3

Receptors in cell-cell communication lists:
1. Cadm1 (Cell adhesion molecule 1): listed by Baccin 2020, CellChatDB v2, ConnectomeDB2025, LIANA mouse consensus, NicheNet v1; CADM signalling; cell-cell contact; predicted; membrane ligand; curators' verdict: correct; PMID 33397712, 15741237, 30131958, 17823505
2. Nectin3 (Nectin-3): listed by Baccin 2020, CellChatDB v2, ConnectomeDB2025, NicheNet v1, OmniPath ligrecextra; CADM signalling; cell-cell contact; predicted; membrane ligand; curators' verdict: correct; PMID 15741237, 17823505
3. Cadm3 (Cell adhesion molecule 3): listed by Baccin 2020, CellChatDB v2, ConnectomeDB2025, NicheNet v1; CADM signalling; cell-cell contact; KEGG: mmu04514; membrane ligand; curators' verdict: correct; PMID 15741237, 30131958, 17823505
4. Cadm4 (Cell adhesion molecule 4): listed by CellChatDB v2, ConnectomeDB2025, NicheNet v1; CADM signalling; cell-cell contact; inferred from the human pair; predicted; PMID 33397712, 30131958, 33889941
5. Cadm2 (Cell adhesion molecule 2): listed by ConnectomeDB2025; inferred from the human pair; PMID 30131958
6. Epb41l1 (Band 4.1-like protein 1): listed by CellChatDB v2; CADM signalling; cell-cell contact
7. Itgb4 (Integrin beta-4): listed by NicheNet v1; predicted
8. Nectin1 (Nectin-1): listed by ConnectomeDB2025; inferred from the human pair; PMID 15741237
9. Prnp (Major prion protein): listed by NicheNet v1; predicted